Relations of Homo sapiens COQ3 in HumanCyc, through Pathway Commons
The pairs below are inferred automatically from reactions and complexes. Any citations are for those, not for the pair itself.

COQ3 catalyses a step that follows the step catalysed by MAT1A [PMID 9175157, 10777520]; MAT2A [PMID 9175157, 10777520]; MAT2B [PMID 9175157, 10777520].
COQ3 catalyses a step that precedes the step catalysed by AHCY [PMID 10777520, 18769049]; AHCYL1 [PMID 10777520]; AHCYL2 [PMID 10777520].
COQ3 controls production of 2-methoxy-6-(all-trans-polyprenyl)phenol [PMID 10777520].